MNXR150929: (E)-4-hydroxy-3-methylbut-2-en-1-yl-diphosphate:oxidized flavodoxin oxidoreductase

Reaction: 2-C-methyl-D-erythritol 2,4-cyclic diphosphate (MNXM1168) + Reduced flavodoxin (MNXM727503) = (2E)-4-hydroxy-3-methylbut-2-enyl diphosphate (MNXM1370498) + Oxidized flavodoxin (MNXM727219) + H2O (WATER)
Not balanced or not checked.
EC numbers: 1.17.7.3 ((E)-4-hydroxy-3-methylbut-2-enyl-diphosphate synthase (flavodoxin))

The same reaction in each source database:
- KEGG R10859 ((E)-4-hydroxy-3-methylbut-2-en-1-yl-diphosphate:oxidized flavodoxin oxidoreductase): 1-Hydroxy-2-methyl-2-butenyl 4-diphosphate + H2O + Oxidized flavodoxin <=> 2-C-Methyl-D-erythritol 2,4-cyclodiphosphate + Reduced flavodoxin
